Relations of Homo sapiens METTL5 in Comparative Toxicogenomics Database, through Pathway Commons
Gene-to-gene relations here were derived automatically, often by joining two papers through a shared chemical. They need not mean that one gene acts on the other.

METTL5 has its state changed by ABCB1 [PMID 25728017, 28903495]; ALAD [PMID 16341691, 19515364, 20510440, 28903495, 30025905, 30081045]; ALDH2 [PMID 28212632, 28903495]; BACH1 [PMID 28903495, 36096218]; GCLM [PMID 25728017, 28903495]; GSTT1 [PMID 25728017, 28903495]; HECTD4 [PMID 28212632, 28903495]; MT2A [PMID 22005883, 28903495]; MYL2 [PMID 28212632, 28903495]; SLC11A2 [PMID 25483413, 28903495]; SLC4A7 [PMID 17687451, 28903495]; STIM1 [PMID 24953315, 28903495]; TRPC1 [PMID 24953315, 28903495]; VDR [PMID 19515364, 20692022, 23433214, 28903495].
METTL5 is affected by 2-methylcholine [PMID 21179406]; all-trans-retinoic acid [PMID 21934132, 33167477]; aristolochic acid A [PMID 33212167]; atrazine [PMID 22378314, 25929836]; bisphenol A [PMID 21786754, 30903817]; chloropicrin [PMID 26352163]; cobalt dichloride [PMID 19320972]; cyclosporin A [PMID 25562108]; disodium selenite [PMID 18175754]; ethanol [PMID 29432896]; lead(0) [PMID 19921347, 28903495]; methyl methanesulfonate [PMID 23649840]; ozone [PMID 35430440]; paracetamol [PMID 29067470]; potassium dichromate [PMID 23718831]; quercetin [PMID 21632981]; valproic acid [PMID 25979313, 29154799].